HEBP2 (heme binding protein 2)
Signalling relations curated in SPIKE. Organism: Homo sapiens.

Interacts with: PDCD6 (IP) [PMID 16189514]; ALG2 (Y2H) [PMID 16189514]